Type: synthetic organic

Targets:
5-HT3A [HTR3A] (agonist, partial agonist, selective; pKi 9.0; human; low intrinsic activity partial agonist; PMID 11489465, 23594147)
5-HT3AB [HTR3A|HTR3B] (antagonist; pKi 8.8; human; PMID 11489465)

Ligand: (S)-zacopride